EC 2.4.1.239: flavonol-3-O-glucoside glucosyltransferase

Class: Transferases (EC 2.-.-.-) > Glycosyltransferases (EC 2.4.-.-) > Hexosyltransferases (EC 2.4.1.-)
Reaction catalysed:
- a flavonol 3-O-beta-D-glucoside + UDP-alpha-D-glucose = a flavonol 3-O-beta-D-glucosyl-(1->2)-beta-D-glucoside + UDP + H(+)
Rhea reactions: a flavonol 3-O-beta-D-glucoside + UDP-alpha-D-glucose = a flavonol 3-O-beta-D-glucosyl-(1->2)-beta-D-glucoside + UDP + H(+) (RHEA:18893)
Comments:
- One of three specific glucosyltransferases in pea (Pisum sativum) that successively add a beta-D-glucosyl group first to O-3 of kaempferol, and then to O-2 of the previously added glucosyl group giving the 3-O-sophoroside and then the 3-O-sophorotrioside (see also EC 2.4.1.91 and EC 2.4.1.240).
- TDP-glucose can replace UDP-glucose as the glucose donor but the reaction proceeds more slowly.

Swiss-Prot proteins (2 in 1 organisms):
- Glycine max (Soybean) (Glycine hispida): FG3 (I1KEV6), FG3 (A0A0G4DBR5)
